cholest-5-en-3b-yl (13Z-docosenoate) (Homo sapiens): relations recorded in HumanCyc
These relations were computed from reaction records, so a cited paper may support only one of the underlying steps.

cholest-5-en-3b-yl (13Z-docosenoate) is produced from cholesterol; erucoyl-CoA(4-).